Organism: Homo sapiens

Regulation collected from pathway and interaction resources:
PPARG (Peroxisome proliferator-activated receptor gamma) induces transcription of [this gene product] [TRRUST, DoRothEA confidence D; PMID 20970965]

Intercellular roles and location: ecm, extracellular, intracellular, ligand, secreted

Target: DEFB103A
Identifier: P81534
Protein name: Beta-defensin 103